Pathway figure: Non-exhaustive representation of lipid metabolic pathways addressed in the review
Paper: Lipids in cancer: a global view of the contribution of lipid pathways to metastatic formation and treatment resistance. Sophie Vasseur, et al. Oncogenesis. 2022 Dec;11(1):46. PMC9363460, F1
Candidate Homo sapiens genes, from OCR of the figure and alias matching: CD36, CPT2, ACLY, FAS, MAG
Candidate Mus musculus genes, from OCR of the figure and alias matching: fa, Cd36, Cpt2, Acly, pl, Tag, Scd1, lt, Fas, Mag

Caption: Fatty acids (FAs), taken up from tumor microenvironment through FA translocase (CD36), FA transport protein (FATP) or by other mechanisms (e.g., passive diffusion, lipoprotein endocytosis), are esterified by acyl-CoA synthetases (ACS) into fatty acyl-CoA (FA-CoA). These latter are used either to build structural or storage lipids or as energy sources through the fatty acid β-oxidation (FAO) pathway. a Fatty acid β-oxidation. The first and rate-limiting step of long-chain acyl-CoAs (LCFA-CoAs) oxidation is accomplished by the carnitine palmitoyltransferase 1 (CPT1) located in the outer mitochondrial membrane. CPT1 converts LCFA-CoA into LCFA-carnitine, a necessary step to provide the LCFA-CoA entry into the mitochondrial matrix, whereas short- and medium-chain FA-CoAs (S- and MCFA-CoAs)) can freely diffuse through the mitochondrial inner membrane. Then, a carnitine/acylcarnitine translocase shuttles the LCFA-carnitine across the inner mitochondrial membrane where they are converted back to LCFA-CoAs by CPT2. Unlike saturated FA-CoA, polyunsaturated FA-CoAs (PUFA-CoAs) need to be sequentially converted in trans-2-enoyl-CoA by the 2,4-dienoyl-CoA reductase (DECR) and the Δ3, Δ2-enoyl-CoA isomerase (ECI) enzymes, before to be completely degraded through the β-oxidation cycle. The latter, through the successive action of the acyl-CoA dehydrogenase (ACAD) and the α and β-subunits of trifunctional protein TP, gives rise to acetyl-CoA molecules, which are further oxidized through the tricarboxylic acid (TCA) cycle to generate ATP and the reducing equivalents NADH and FADH2. b De novo lipogenesis (DNL). Citrate, derived from the TCA cycle, is converted to acetyl-CoA into the cytoplasm by the ATP-citrate lyase (ACLY). Then, acetyl-CoA is carboxylated by the cytoplasmic acetyl-CoA carboxylase 1 (ACC1) into malonyl-CoA, which is considered as the rate-limiting reaction. The next step is catalyzed by the fatty acid synthase (FAS), that synthesizes one molecule of palmitic acid from 7 molecules of malonyl-CoA. Further elongation and insertion of double bonds in carbon chains from FA (provided by DNL and/or diet), are carried out by FA elongases (ELOVLs) and stearoyl-CoA or FA desaturases (SCDs or FADSs), respectively. Glutamine and acetate are also suppliers of citrate and acetyl-CoA useful for DNL. c Eicosanoid synthesis. The arachidonic acid (ARA), released from membrane phospholipid (PL) hydrolysis by the cytoplasmic phospholipase A2α (cPLA2α), is further metabolized into either prostaglandins (PG) and thromboxanes (TX), or leukotrienes (LT) and hydroxyeicosatetranoic acids (HETE). Cyclooxygenases (COX) and lipoxygenases (LOX) constitute the respective rate-limiting enzymes of PG and LT/HETE synthesis, respectively. All eicosanoids are secreted and thereby exert autocrine and/or paracrine functions. d Neutral lipolysis. Hydrolysis of triacylglycerols (TAG) to FA and diacyglycerol (DAG) is driven by the adipose triglyceride lipase (ATGL), while the DAG breakdown, producing monoacylglycerol (MAG) and FA, is catalyzed by the hormone-sensitive lipase (HSL). Finally, the monoacylglycerol lipase (MAGL) hydrolyses MAG into glycerol and FA. SSO sulfo-N-succinimidyl oleate, ETC electron transport chain, MUFA monounsaturated FA, lysoPL lysophospholipid, 5-HPETE 5-hydroperoxyeicosatetraenoic acid. LPCAT Lysophosphatidylcholine acyltransferase, GPAT glycerol-3-phosphate acyltransferase, ACSS2 ACS short-chain family member 2, TOFA 5-Tetradecyloxy-2-furoic acid, NDGA nordihydroguaiaretic acid, PTGES Prostaglandin E synthase, 15-PGDH 15-hydroxyprostaglandin dehydrogenase. Indirect and direct chemical reactions are illustrated by dotted and solid arrows, respectively.
